EC 1.1.3.50: C-glycoside oxidase

Reaction catalysed:
- carminate + O2 = 3'-dehydrocarminate + H2O2
Comments:
- A flavoprotein (FAD).
- This bacterial enzyme participates in degradation of certain C-glucosides by catalyzing the oxidation of the hydroxyl group at position 3 of the glycose moiety.
- The enzyme was found active with assorted C-glycosides, such as carminate, mangiferin, and C(6)-glycosylated flavonoids, but not with D-glucose or C(8)-glycosylated flavonoids.
Class: Oxidoreductases (EC 1.-.-.-) > Acting on the CH-OH group of donors (EC 1.1.-.-) > With oxygen as acceptor (EC 1.1.3.-)
Rhea reactions: carminate + O2 = 3'-dehydrocarminate + H2O2 (RHEA:75251); mangiferin + O2 = 3'-dehydromangiferin + H2O2 (RHEA:75255); isoorientin + O2 = 3''-dehydroisoorientin + H2O2 (RHEA:75259); isovitexin + O2 = 3''-dehydroisovitexin + H2O2 (RHEA:75263)
Cofactors recorded on its proteins: FAD (3)

Swiss-Prot proteins (3 in 3 organisms):
- Arthrobacter globiformis (strain ATCC 8010 / DSM 20124 / JCM 1332 / NBRC 12137 / NCIMB 8907 / NRRL B-2979 / 168): carA (H0QPM2)
- Microbacterium sp: carA (P0DXE4)
- Microbacterium trichothecenolyticum (Aureobacterium trichothecenolyticum): carA (A0A0M2HFA3)
